# beta-geranylfarnesene synthase
EC 4.2.3.188
Class: Lyases > Carbon-oxygen lyases > Acting on phosphates
Systematic name: all-trans-geranylfarnesyl-diphosphate diphosphate-lyase (beta-geranylfarnesene-forming)
Also called: Bcl-TS

Reaction
(1) all-trans-geranylfarnesyl diphosphate = beta-geranylfarnesene + diphosphate
(2) all-trans-hexaprenyl diphosphate = beta-hexaprene + diphosphate
(3) all-trans-heptaprenyl diphosphate = beta-heptaprene + diphosphate

Reactions in KEGG
all-trans-Pentaprenyl diphosphate <=> beta-Geranylfarnesene + Diphosphate (R11853)
all-trans-Hexaprenyl diphosphate <=> beta-Hexaprene + Diphosphate (R11854)
all-trans-Heptaprenyl diphosphate <=> beta-Heptaprene + Diphosphate (R11855)

Substrates
all-trans-geranylfarnesyl diphosphate; all-trans-hexaprenyl diphosphate; all-trans-heptaprenyl diphosphate

Products
beta-geranylfarnesene; diphosphate; beta-hexaprene; beta-heptaprene

Comment
Isolated from the bacterium Bacillus clausii. The enzyme acts on a range of polyprenyl diphosphates.

History
EC 4.2.3.188 created 2017

References
Sato T et al. Identification of novel sesterterpene/triterpene synthase from Bacillus clausii. Chembiochem 14:822-5 (2013) PMID:23554321
Ueda D et al. Biosynthesis of Sesterterpenes, Head-to-Tail Triterpenes, and Sesquarterpenes in  Bacillus clausii: Identification of Multifunctional Enzymes and Analysis of Isoprenoid Metabolites. Chembiochem 16:1371-7 (2015) PMID:25882275
